Relations of Homo sapiens ZNF804B in Comparative Toxicogenomics Database, through Pathway Commons

ZNF804B is affected by FR900359 [PMID 37730182]; aflatoxin B1 [PMID 27153756]; benzo[a]pyrene [PMID 27901495]; bisphenol A [PMID 31601247]; fulvestrant [PMID 31601247]; valproic acid [PMID 29154799].